enterokinase
KEGG ortholog K01316
Symbol: TMPRSS15, PRSS7
EC: 3.4.21.9

[Diseases]
  Enterokinase deficiency (H00988)

[Functional classification]
  KEGG Orthology (KO) > Brite Hierarchies > Protein families: metabolism > Peptidases and inhibitors
  Enzymes > 3. Hydrolases > 3.4  Acting on peptide bonds (peptidases) > 3.4.21  Serine endopeptidases > 3.4.21.9  enteropeptidase
  Peptidases and inhibitors > Serine peptidases > Family S1: chymotrypsin family

[Genes in model organisms]
  Homo sapiens (human): TMPRSS15
  Mus musculus (house mouse): Tmprss15
  Rattus norvegicus (rat): Tmprss15
  Danio rerio (zebrafish): tmprss15

[References]
  Braud S et al. Enteropeptidase: a gene associated with a starvation human phenotype and a novel target for obesity treatment. PLoS One 7:e49612 (2012) doi:10.1371/journal.pone.0049612
